# Cav1.2 voltage-gated calcium channel complex, CACNA2D1-CACNB2 variant
Organism: Mus musculus
Complex Portal accession: CPX-3194
Also called: Calcium channel, L type, cardiac muscle complex; cardiac muscle dihydropyridin receptor complex; cardiac muscle voltage-gated calcium channel complex; Cav1.2 channel complex
Assembly: Heterotetramer

Voltage‐gated calcium channel which reacts to membrane depolarization by opening to allow Ca2+ to move down an electrochemical gradient. The L-type, high voltage-activated Cav1.2channel is responsible for excitation-contraction (E-C) coupling of cardiac and, to some extent, smooth muscle. It relays an excitatory depolarization in the T-tubular membrane to the calcium release channel in the sarcoplasmatic membrane. More specifically, rapid depolarization-induced conformational changes of the complex stimulates calcium efflux from the sarcoplasmatic reticulum through the Ryanodine 2 complex (CPX-3137) calcium release channel, which subsequently triggers the contractile apparatus until the calcium concentration is reduced again due to re-uptake into the sarcoplasmic reticulum by the Ca2+-ATPase, ATP2A1 (Q8R429).

Properties: Total molecular mass of 540 kDa. The complex is comprised of two distinct portions, a heart-shaped body and a 'finger' domain extending from a density at the tip ('nose') of the body domain. The transmembrane regions of the alpha1 subunits all share the canonical voltage-gated ion channel fold, consisting of four homologous repeats, each containing six transmembrane helices (S1-S6), are interwoven in a domain-swapped manner. The four sets of S5 and S6 segments enclose the central pore domain, which is responsible for the selective Ca2+ permeation. The S1-S4 segments in each repeat constitute the voltage sensing domains that undergo conformational shifts in response to membrane potential changes, transmitting the electric signals to pore gating. Beta subunits bind via their guanylate kinase domain to the alpha1 subunit, increasing folding of the channels and protecting the channels from endoplasmic reticulum‐associated proteasomal degradation. The alpha2delta subunit produces an additional increase in current density. Calmodulin binds to the Q motif of CACNA1C and acts as a Ca2+ sensor. Ca(2+)/CaM mediates a negative feedback regulation of the channel. CaBP1 (Q9JLK7) antagonizes the action of calmodulin by binding to the same sites in the C-terminal domain of CACNA1C.

Gene Ontology: positive regulation of muscle contraction (GO:0045933); L-type voltage-gated calcium channel complex (GO:1990454); voltage-gated calcium channel activity (GO:0005245); calcium ion transmembrane transport (GO:0070588); calcium ion binding (GO:0005509)

Components:
- Cacna2d1 processed chain (Voltage-dependent calcium channel subunit alpha-2/delta-1, UniProt O08532-PRO_0000005003), 1 copy
- Cacna2d1 processed chain (Voltage-dependent calcium channel subunit alpha-2/delta-1, UniProt O08532-PRO_0000005004), 1 copy
- Cacna1c (Voltage-dependent L-type calcium channel subunit alpha-1C, UniProt Q01815), 1 copy
- Cacnb2 (Voltage-dependent L-type calcium channel subunit beta-2, UniProt Q8CC27), 1 copy

Ligands: Calmodulin (P62204); Calcium-binding protein 1 (Q9JLK7); CHEBI:29108
Rhea reactions: CPX-3193
Evidence: biological system reconstruction evidence based on orthology evidence used in manual assertion (ECO:0005544)
References: PMID 34072954, PMID 15111104, PMID 16382099, PMID 16299511